Candidate Homo sapiens genes, from OCR of the figure and alias matching: IFNG, B2M, JAK1, JAK2, PTEN, CTNNB1

Caption: The graphical summary of biological factors influencing anti-tumor immune response constituting three categories depending on anatomical level: tumor cell, tumor microenvironment, and the whole body. Melanoma cells influence anti-tumor response passively (through the number of mutations and neoantigens) and actively (by regulating some key signaling pathways). The unresponsive cell (right part of the schematic cell) is characterized by a low tumor mutational burden (TMB), low expression of neoantigens, HLA molecules, and PD-L1 ligand (indicated with downward arrows) as well as activated β-catenin and PI3K/AKT pathways and a suppressed IFNγ pathway (indicated with upward and downward arrows, respectively). Deregulation of these pathways results in the secretion of specific cytokines (e.g., VEGF, IL-10, TGF-β). They induce immunosuppressive topography of the immune cells within the tumor, which is characterized by a low density of the cytotoxic immune cells and the predominance of the immunosuppressive cells (Tregs, MDSC) (the right part of the schematic tumor). On the whole body level, the response of melanoma to immunotherapy is modulated by the specific gut microflora, constellation of peripheral immune cells, and inherent genetic variants of some important proteins e.g., HLA. The response of the tumor to the immune checkpoints inhibitors as well as the success of the immunotherapy depends on all those biological factors.
Paper: Biological Factors behind Melanoma Response to Immune Checkpoint Inhibitors. Magdalena Olbryt, et al. Int J Mol Sci. 2020 Jun;21(11):4071. PMC7313051, F2
Pathway figure: Graphical summary of biological factors influencing anti-tumor immune response constituting three categories depending on anatomical level: tumor cell, tumor microenvironment, and the whole body
